Mapping of the DE genes exclusive to the oval morphotype on the SNARE interactions in vesicular transport pathway issued from the KEGG metabolic pathway–
Comparative in depth RNA sequencing of P. tricornutum’s morphotypes reveals specific features of the oval morphotype. Clément Ovide, et al. Sci Rep. 2018;8:14340. PMC6156597, Figure 14

Mapping of the DE genes exclusive to the oval morphotype on the SNARE interactions in vesicular transport pathway issued from the KEGG metabolic pathway–. Copyright permission of this KEGG pathway map was kindly provided by the Kanehisa laboratory.

Candidate Homo sapiens genes, from OCR of the figure and alias matching: SNAR-E, ST3, ST2, SNAP23, VAMP4, STX4, STX2, STX3, STX6, STX7, STX8, ST11, SNAP29, BET1, SYP, STX18, USE1, ST14, VAMP7, STX11, STX16, STS
